Curated chemical-gene interactions, Comparative Toxicogenomics Database
Organism: Mus musculus

The compound results in increased expression of mRNA:
- Ccnf, Cdkn1a, Chl1, Chuk, Cish, Ereg, Ifng, Igf1, Igf2r, Ikbke, Il12b, Il1a, Il1r2, Il1rl2, Il23a, Il2ra, Il7r, Myc, Nfkb2, Nfkbie, Nog, Psrc1, Ptger4, Rap2b, Saa3, Serpina3n, Serpinb9b, Slc26a4, Socs3, Socs6, Stat3, Tgfbr2, Timp1 (PMID 33640443)
- Ccl2, Ccl7, Ccl8, Cxcl1, Cxcl10, Cxcl17, Dbp, Gpnmb, Msr1, Ptgs2, Retn, Slc7a11, Spink5, Spp1, Trem2, mt-Te, mt-Tf, mt-Tg, mt-Ti, mt-Tp, mt-Tq, mt-Tt, mt-Tv, Wfdc17, Wfdc3 (PMID 38969276)
- Il6, Tnf (PMID 30078834)

The compound results in increased expression of protein:
- Adipoq, Ccl17, Ccl6, Ccn4, Cfd, Cxcl16, Cxcl9, Gas6, Havcr1, Il10, Il11, Il12b, Il1a, Il1rn, Il33, Lep, Lif, Mpo, Serpine1, Spp1, Tnfsf13b (PMID 29175452)
- Arg1, Ccl2, Cxcl17, Il6, Mmp2, Ptgs2, Retn (PMID 38969276)
- Fn1, Nlrp3, Osr1 (PMID 34460027)
- Il13, Il17a (PMID 33640443)
- Acta2 (PMID 31348943)

The compound results in decreased expression of mRNA:
- Aldh3a1, Aox3, Banp, Cdhr3, Cidec, Cox8b, Cyp2a5, Cyp4b1, Cytl1, Dnaja1, Ear1, Ear2, Fabp1, Fpr1, Hspa1a, Hspa1b, Igfbp3, Igfbp6, Krt79, Lypd2, N4bp3, Siglecf, Smad6, Thrsp, Tmem252, Zbtb16 (PMID 38969276)
- Il11ra1, Rasd2 (PMID 33640443)
- Mir451a (PMID 34460027)

The compound results in increased phosphorylation of protein:
- Mapk1, Mapk3, Mapk8, Mapk9 (PMID 30078834)

The compound results in decreased expression of protein:
- Ccl11 (PMID 29175452)
- Cdh1 (PMID 31348943)
- Nfkbia (PMID 25578230)

The compound results in increased expression of:
- Cxcl15, Il1b, Il6 (PMID 25578230)

Interactions in context:
- 3-(4-methylphenylsulfonyl)-2-propenenitrile inhibits the reaction [the compound results in increased expression of CXCL15] (PMID 25578230)
- MIR451A mRNA results in decreased susceptibility to the compound (PMID 34460027)
- the compound results in increased expression of [PDGFB protein binds to PDGFB protein] (PMID 29175452)

Effects on cell and tissue processes:
- the compound results in increased cell death, in Lung, Bronchi, Epithelium (PMID 38969276)
- the compound results in decreased cell population proliferation, in Macrophages, Cell Line, Tumor (PMID 25578230)
- the compound results in increased eosinophil migration, in Lung (PMID 33640443)
- [the compound results in increased leukocyte migration involved in inflammatory response] which results in increased eosinophil migration, in Lung (PMID 33640443)
- the compound results in increased extracellular vesicle biogenesis, in Lung (PMID 34460027)
- the compound results in increased granuloma formation, in Lung, Macrophages (PMID 38969276)
- the compound results in increased inflammatory response, in Lung (PMID 38969276)
- the compound results in increased leukocyte migration involved in inflammatory response, in Pulmonary Alveoli (PMID 29175452)
- the compound results in increased leukocyte migration involved in inflammatory response, in Lung, Bronchioles (PMID 29175452)
- the compound results in increased leukocyte migration involved in inflammatory response, in Lung (PMID 33640443)
- the compound results in increased lymphocyte migration, in Lung (PMID 33640443)
- the compound affects macrophage homeostasis, in Lung (PMID 33640443)
- the compound results in increased neutrophil migration, in Lung (PMID 33640443)
- the compound results in increased positive regulation of cytokine production involved in inflammatory response, in Lung (PMID 24769016)
- the compound results in increased positive regulation of exosomal secretion, in Lung (PMID 34460027)
- the compound results in increased positive regulation of p38MAPK cascade, in Lung (PMID 30078834)
- the compound results in increased reactive oxygen species metabolic process, in Macrophages, Cell Line, Tumor (PMID 25578230)
- the compound promotes the reaction [Methacholine Chloride results in decreased respiratory system process], in Lung (PMID 33640443)

Compound: polyhexamethyleneguanidine (MeSH C060540)
